Reaction: Cyanidin <=> Cyanidin 5-O-glucoside
KEGG reaction R07908

Equation
Cyanidin <=> Cyanidin 5-O-glucoside

Compounds
Cyanidin (C05905, C15H11O6)
Cyanidin 5-O-glucoside (C16298, C21H21O11)

Substrate-product pairs
Cyanidin / Cyanidin 5-O-glucoside (RC00171)

Pathways
Anthocyanin biosynthesis (map00942)

Enzymes
(EC 2.4.1.-)

Orthologs
anthocyanidin 5,3-O-glucosyltransferase (GT1, K12938)

Comment
5-glucosyltransferase
